Relations of Homo sapiens DBT in Recon X, through Pathway Commons
The pairs below are inferred automatically from reactions and complexes. Any citations are for those, not for the pair itself.

DBT catalyses a step that follows the step catalysed by ACAA2 [PMID 1429740, 2188967, 2914958, 4721607, 7649996, 7775433 and 15 more]; ACAT1 [PMID 676035, 1429740, 2188967, 2365818, 2914958, 3718468 and 8 more]; ACOT2 [PMID 1429740, 2188967, 2365818, 2914958, 3718468, 7918575 and 19 more]; ACOT7 [PMID 1429740, 2365818, 2914958, 3718468, 9153233, 9621512 and 9 more]; ACSL1 [PMID 1429740, 2914958, 9784915, 10479480, 10675551, 11707336]; ACSL3 [PMID 1429740, 2914958, 9784915, 10479480, 10675551, 11707336]; ACSL4 [PMID 1429740, 2914958, 9784915, 10479480, 10675551, 11707336]; ACSL5 [PMID 1429740, 2914958, 9784915, 10479480, 10675551, 11707336]; ADH1A [PMID 1429740, 2914958]; ADH1B [PMID 1429740, 2914958]; ADH1C [PMID 1429740, 2914958]; ADH4 [PMID 1429740, 2914958]; ADH5 [PMID 1429740, 2914958]; ADH6 [PMID 1429740, 2914958]; ADH7 [PMID 1429740, 2914958]; ALAS1 [PMID 1429740, 1939222, 2095458, 2188967, 2263504, 2365818 and 8 more]; ALAS2 [PMID 1429740, 1939222, 2095458, 2188967, 2263504, 2365818 and 8 more]; BCAT2 [PMID 1429740, 2188967, 2365818, 2914958, 6933702, 7918575 and 8 more]; CLTRN [PMID 675382, 3768405, 6250440, 12514185, 15632147, 18195088 and 3 more]; CPT2 [PMID 1429740, 1528846, 2365818, 2914958, 3718468, 9621512]; CRAT [PMID 1429740, 2365818, 2914958, 3718468, 3759988, 9621512 and 2 more]; CS [PMID 1429740, 2188967, 2914958, 6824331, 7918575, 9792662 and 9 more]; ECHS1 [PMID 1429740, 2914958, 8188708, 11580916]; ENPP1 [PMID 1121274, 1429740, 1679347, 2914958, 3194209, 6378901 and 1 more]; ENTPD1 [PMID 1429740, 2914958, 7592562, 11923312, 11994049, 13163064 and 1 more].
DBT catalyses a step that follows the step catalysed by ENTPD3 [PMID 1429740, 2914958, 7592562, 11923312, 11994049, 13163064 and 1 more]; ENTPD8 [PMID 1429740, 2914958, 7592562, 11923312, 11994049, 13163064 and 1 more]; GCAT [PMID 1429740, 2263504, 2365818, 2914958, 3718468, 9621512 and 1 more]; GLYAT [PMID 657530, 931988, 1429740, 2188967, 2365818, 2914958 and 12 more]; HADHB [PMID 1429740, 2188967, 2914958, 7649996, 7775433, 7918575 and 14 more]; HMGCS2 [PMID 1429740, 2188967, 2365818, 2914958, 3718468, 7893153 and 6 more]; MCAT [PMID 1429740, 2188967, 2914958, 7918575, 10745006, 11839747 and 2 more]; MCCC1 [PMID 1429740, 2914958, 7059658]; MCCC2 [PMID 1429740, 2914958, 7059658]; NAGS [PMID 1429740, 2188967, 2365818, 2914958, 3718468, 7126172 and 9 more]; PANK1 [PMID 1121274, 1429740, 1679347, 2914958, 3194209, 6378901 and 1 more]; PANK2 [PMID 1121274, 1429740, 1679347, 2914958, 3194209, 6378901 and 1 more]; PANK3 [PMID 1121274, 1429740, 1679347, 2914958, 3194209, 6378901 and 1 more]; PANK4 [PMID 1121274, 1429740, 1679347, 2914958, 3194209, 6378901 and 1 more]; SCD [PMID 1429740, 2914958, 8076640, 9620315]; SCD5 [PMID 1429740, 2914958, 8076640, 9620315]; SCP2 [PMID 1429740, 2914958, 10706581]; SDS [PMID 34392, 1429740, 2914958, 3718468, 6151837, 7696329 and 4 more]; SLC25A16 [PMID 1429740, 2188967, 2914958, 7918575, 10745006, 11158296 and 5 more]; SLC6A20 [PMID 675382, 3768405, 6250440, 12514185, 15632147, 18195088 and 3 more]; SPR [PMID 1429740, 1735445, 1988962, 2355017, 2914958, 6361812 and 1 more]; SUCLA2 [PMID 1429740, 2188967, 2914958, 7918575, 9765290, 9765291 and 9 more]; SUCLG1 [PMID 1429740, 2188967, 2914958, 7918575, 9765290, 9765291 and 10 more]; SUCLG2 [PMID 1429740, 2188967, 2914958, 7918575, 9765290, 9765291 and 9 more]; TUBA8 [PMID 1429740, 2914958, 8188708, 11580916].
DBT catalyses a step that precedes the step catalysed by ACAA2 [PMID 1429740, 2914958, 9469587, 9819701, 10407780]; ACAD8 [PMID 1429740, 2365818, 2914958, 11013134]; ACADM [PMID 1429740, 2914958, 11013134]; ACADSB [PMID 1429740, 2914958, 9621512, 11013134]; BCKDHB [PMID 1429740, 2699399, 2914958, 9665099]; DBI [PMID 1429740, 2914958, 8001684, 11859412, 16908521, 20511713]; GLYAT [PMID 1429740, 2914958, 3707752]; HADHB [PMID 1429740, 2914958, 9469587, 9819701, 10407780]; IVD [PMID 1429740, 2365818, 2914958, 7640268, 9214289]; LEFTY1 [PMID 1429740, 2914958, 3597357, 9214289]; PYCR1 [PMID 1429740, 2914958, 3597357, 9214289]; PYCR2 [PMID 1429740, 2914958, 3597357, 9214289]; PYCR3 [PMID 1429740, 2914958, 3597357, 9214289]; SLC1A4 [PMID 675382, 3768405, 6250440, 12514185, 14502423].
DBT controls consumption of (3R,5S)-1-pyrroline-3-hydroxy-5-carboxylic acid [PMID 675382, 3768405, 6250440, 12514185]; 3-methyl-2-oxobutanoate [PMID 1429740, 2188967, 2365818, 2914958, 7918575, 10745006 and 2 more]; 3-methyl-2-oxovalerate [PMID 1429740, 2188967, 2914958, 7918575, 10745006, 11839747 and 1 more]; 4-methyl-2-oxopentanoate [PMID 1429740, 2188967, 2365818, 2914958, 7918575, 10745006 and 2 more]; 7,8-dihydroneopterin [PMID 1730777]; 7,8-dihydroneopterin 3'-triphosphate(4-) [PMID 1730777]; coenzyme A(4-) [PMID 1429740, 2188967, 2365818, 2914958, 3718468, 7918575 and 4 more]; trans-4-hydroxy-L-proline [PMID 675382, 3768405, 6250440, 12514185].
DBT controls production of (3R,5S)-1-pyrroline-3-hydroxy-5-carboxylic acid [PMID 675382, 3768405, 6250440, 12514185]; 2-methylbutanoyl-CoA(4-) [PMID 1429740, 2914958, 9621512]; 7,8-dihydroneopterin [PMID 1730777]; 7,8-dihydroneopterin 3'-triphosphate(4-) [PMID 1730777]; isobutyryl-CoA(4-) [PMID 1429740, 2188967, 2365818, 2914958, 7918575, 10745006 and 2 more]; isovaleryl-CoA(4-) [PMID 1429740, 2188967, 2365818, 2914958, 7918575, 10745006 and 2 more]; trans-4-hydroxy-L-proline [PMID 675382, 3768405, 6250440, 12514185].
DBT is in a complex with BCKDHA [PMID 3593587, 10745006, 14681455, 17329260]; BCKDHB [PMID 3593587, 10745006, 14681455, 17329260]; DLD [PMID 3593587, 10745006, 14681455, 17329260].